# SLITRK2 mutation
KEGG variant 84631v1, Homo sapiens
Type: Loss of function
Gene: SLITRK2  SLIT and NTRK-like protein 2 precursor

Variations:
- mutations; OmimVar: 300561

Networks:
- IgSF CAM signaling (nt06546)

Diseases:
- X-linked intellectual developmental disorder (H00480)

References:
- El Chehadeh S et al. SLITRK2 variants associated with neurodevelopmental disorders impair excitatory synaptic function and cognition in mice. Nat Commun 13:4112 (2022) doi:10.1038/s41467-022-31566-z
